EC 3.1.1.4, phospholipase A2 (SABIO-RK enzyme)
Other names: phosphatidolipase; phospholipase A; phosphatidylcholine 2-acylhydrolase; lecithinase A; phosphatidase
Class: Hydrolases > Acting on ester bonds > Carboxylic ester hydrolases

Reactions measured:
- H2O + Phosphatidylcholine <-> Carboxylate + 1-Acyl-sn-glycero-3-phosphocholine
- H2O + Phosphatidylcholine <-> Carboxylate + 2-Acyl-sn-glycero-3-phosphocholine
- H2O + Phosphatidylcholine <-> Fatty acid + 1-Acyl-sn-glycero-3-phosphocholine
- H2O + Phosphatidylcholine <-> Arachidonate + Lysophospholipid
- H2O + Phosphatidylethanolamine <-> Fatty acid + 1-Acyl-sn-glycero-3-phosphoethanolamine
- H2O + Plasmenylcholine <-> Fatty acid anion + 1-(1-Alkenyl)-sn-glycero-3-phosphocholine
- H2O + 1-Stearoyl-2-arachidonoyl-sn-glycero-3-phosphocholine <-> Arachidonate + Stearoyllysophosphatidylcholine
- H2O + 4-Nitro-3-(octanoyloxy)benzoic acid <-> Octanoate + 3-Hydroxy-4-nitrobenzoic acid
- H2O + 1-Palmitoyl-2-(10-pyrenyldecanoyl)-sn-glycero-3-monomethyl phosphatidic acid <-> 1-Palmitoylglycero-3-monomethyl phosphatidic acid + 10-Pyren-1-yldecanoic acid
- H2O + 1-Acyl-2-oleoyl-sn-glycero-3-phospholipid <-> H+ + Oleate + 1-Acyl-sn-glycero-3-phospholipid
- H2O + 1-Acyl-2-linoleoyl-sn-glycero-3-phosphoethanolamine <-> Linoleate + 1-Acyl-sn-glycero-3-phosphoethanolamine
- H2O + 1,2-Bis-(4,4-Difluoro-5,7-dimethyl-4-bora-3a,4a-diaza-s-indacene-3-undecanoyl)-sn-glycero-3-phosphocholine <-> 4,4-Difluoro-5,7-dimethyl-4-bora-3a,4a-diaza-s-indacene-3-undecanoic acid + 4,4-Difluoro-5,7-dimethyl-4-bora-3a,4a-diaza-s-indacene-3-undecanoyl-sn-glycero-3-phosphocholine